monoglucosyl-enterobactin (cpd38323) in ModelSEED biochemistry

formula C36H37N3O20, charge 0; SMILES O=C(N[C@H]1COC(=O)[C@@H](NC(=O)c2cccc(O)c2O)COC(=O)[C@@H](NC(=O)c2cc([C@@H]3O[C@H](CO)[C@@H](O)[C@H](O)[C@H]3O)cc(O)c2O)COC1=O)c1cccc(O)c1O; InChIKey OZCSADRHPOQOPI-AEZKMRPASA-N

Synonyms: N-(2,3-dihydroxybenzoyl)-O-[N-(2,3-dihydroxybenzoyl)-O-[N-(5-beta-D-glucopyranosyl-2,3-dihydroxybenzoyl)-L-seryl]-L-seryl]-L-serine-[3->1(3)]-lactone; mono-C-glucosyl-enterobactin; salmochelin MGE

MetaCyc CPD-21577; ChEBI 142958

Formed in:
- UDP-glucose + Enterobactin => UDP + H+ + monoglucosyl-enterobactin (rxn49626)
Consumed in:
- UDP-glucose + monoglucosyl-enterobactin => UDP + H+ + diglucosyl-enterobactin (rxn54610)
- H2O + monoglucosyl-enterobactin => H+ + [N-(2,3-dihydroxybenzoyl)-L-seryl]2-N-(C-5-[deoxy-beta-D-glucosyl]-2,3-dihydroxybenzoyl)-L-serine (rxn54868)